superpathway of threonine and methionine biosynthesis
GO-CAM causal activity model. Organism: Saccharomyces cerevisiae S288C.
Gene products: AAT1, AAT2, HOM2, HOM3, HOM6, MET17, MET2, MET6, MET7, THR1, THR4

Activities:
1. tetrahydrofolylpolyglutamate synthase activity, enabled by MET7 [GO_REF:0000123]
   L-glutamate(1-) + ATP(4-) + 5-methyltetrahydrofolate => hydrogenphosphate + ADP(3-) + 5-methyltetrahydrofolate [GO_REF:0000123]
   occurs in: cytosol [GO_REF:0000123]
   part of: L-threonine metabolic process [GO_REF:0000123]
   is causally upstream of step 11 (MET6 5-methyltetrahydropteroyltriglutamate-homocysteine S-methyltransferase activity) [GO_REF:0000123]

2. L-aspartate:2-oxoglutarate transaminase activity, enabled by AAT1 [GO_REF:0000123]
   oxaloacetate(2-) + L-glutamate(1-) => 2-oxoglutarate(2-) + L-aspartate(1-) [GO_REF:0000123]
   occurs in: cytosol [GO_REF:0000123]
   part of: L-threonine metabolic process [GO_REF:0000123]

3. L-aspartate:2-oxoglutarate transaminase activity, enabled by AAT2 [GO_REF:0000123]
   oxaloacetate(2-) + L-glutamate(1-) => L-aspartate(1-) + 2-oxoglutarate(2-) [GO_REF:0000123]
   occurs in: cytosol [GO_REF:0000123]
   part of: L-threonine metabolic process [GO_REF:0000123]

4. aspartate kinase activity, enabled by HOM3 [GO_REF:0000123]
   L-aspartate(1-) + ATP(4-) => ADP(3-) + 4-phosphonato-L-aspartic acid(2-) [GO_REF:0000123]
   occurs in: cytosol [GO_REF:0000123]
   part of: L-threonine metabolic process [GO_REF:0000123]

5. aspartate-semialdehyde dehydrogenase (NADP+) activity, enabled by HOM2 [GO_REF:0000123]
   hydron + 4-phosphonato-L-aspartic acid(2-) + NADPH(4-) => hydrogenphosphate + L-aspartic acid 4-semialdehyde zwitterion + NADP(3-) [GO_REF:0000123]
   occurs in: cytosol [GO_REF:0000123]
   part of: L-threonine metabolic process [GO_REF:0000123]

6. homoserine dehydrogenase activity, enabled by HOM6 [GO_REF:0000123]
   NAD(P)H + hydron + L-aspartic acid 4-semialdehyde zwitterion => NAD(P)(+) + L-homoserine zwitterion [GO_REF:0000123]
   occurs in: cytosol [GO_REF:0000123]
   part of: L-threonine metabolic process [GO_REF:0000123]

7. homoserine kinase activity, enabled by THR1 [GO_REF:0000123]
   ATP(4-) + L-homoserine zwitterion => hydron + ADP(3-) + O-phosphonato-L-homoserine(2-) [GO_REF:0000123]
   occurs in: cytosol [GO_REF:0000123]
   part of: L-threonine metabolic process [GO_REF:0000123]

8. threonine synthase activity, enabled by THR4 [GO_REF:0000123]
   water + O-phosphonato-L-homoserine(2-) => hydrogenphosphate + L-threonine zwitterion [GO_REF:0000123]
   occurs in: cytosol [GO_REF:0000123]
   part of: L-threonine metabolic process [GO_REF:0000123]

9. homoserine O-acetyltransferase activity, enabled by MET2 [GO_REF:0000123]
   acetyl-CoA(4-) + L-homoserine zwitterion => coenzyme A(4-) + O-acetyl-L-homoserine zwitterion [GO_REF:0000123]
   occurs in: cytosol [GO_REF:0000123]
   part of: L-threonine metabolic process [GO_REF:0000123]

10. O-acetylhomoserine aminocarboxypropyltransferase activity, enabled by MET17 [GO_REF:0000123]
   hydrogen sulfide + O-acetyl-L-homoserine zwitterion => hydron + acetate + L-homocysteine zwitterion [GO_REF:0000123]
   occurs in: cytosol [GO_REF:0000123]
   part of: L-threonine metabolic process [GO_REF:0000123]

11. 5-methyltetrahydropteroyltriglutamate-homocysteine S-methyltransferase activity, enabled by MET6 [GO_REF:0000123]
   L-homocysteine zwitterion + 5-methyltetrahydropteroyltri-L-glutamate(4-) => L-methionine zwitterion + tetrahydropteroyltri-L-glutamate(4-) [GO_REF:0000123]
   occurs in: cytosol [GO_REF:0000123]
   part of: L-threonine metabolic process [GO_REF:0000123]